# 1p34.3
Organism: Homo sapiens
Source: CancerGeneCensus, chr band

Members (3):
CSF3R, SFPQ, THRAP3